# TACC3
Type: protein
Organism: Homo sapiens
Identifier: Q9Y6A5
Protein name: Transforming acidic coiled-coil-containing protein 3

Curated causal relations that act on it:
AURKA (Aurora kinase A) up-regulates the activity of TACC3 by phosphorylation at Ser558 (ESALRKQsLYLKFDP).
  Evidence (PMID 17545617; Homo sapiens, HCT-116 cell): We show that this conserved serine on human TACC3 (Ser(558)) is also phosphorylated by Aurora A. Moreover, phosphorylation of TACC3 by Aurora A in human cells is essential for its proper localization to centrosomes and proximal mitotic spindles. Inhibition of Aurora A with the selective small molecule inhibitor MLN8054 in cultured human tumor cells resulted in mislocalization of TACC3 away from mitotic spindles in a concentration-dependent manner.

AURKA (Aurora kinase A) acts, with unknown effect, on TACC3 by phosphorylation at Ser34 (PEVTGRSsVLRVSQK), Ser552 (GTSSFKEsALRKQSL).
  Evidence (PMID 26134678; in vitro): To address whether the phosphorylation state of TACC3 influenced Aurora-A binding and activation, we generated TACC3 variants in which all three Aurora-A phosphorylation sites (S34, S552 and S558)  The SA mutant had strongly reduced levels of phosphorylation compared to the individual mutations 
  Evidence (PMID 26134678; in vitro): In humans, Aurora-A phosphorylates TACC3 on three residues (S34, S552 and S558); these sites are conserved in Maskin and the S558 equivalent site is also present in D-TACC [26,27,30]. In mammalian cells, phosphorylation of S558 promotes accumulation of TACC3 on spindle MTs